# N-acetylmuramic acid 6-phosphate etherase
EC 4.2.1.126
Class: Lyases > Carbon-oxygen lyases > Hydro-lyases
Systematic name: (R)-lactate hydro-lyase (adding N-acetyl-D-glucosamine 6-phosphate; N-acetylmuramate 6-phosphate-forming)
Also called: MurNAc-6-P etherase; MurQ

Reaction:
- (R)-lactate + N-acetyl-D-glucosamine 6-phosphate = N-acetylmuramate 6-phosphate + H2O

Reactions in KEGG:
- (R)-Lactate + N-Acetyl-D-glucosamine 6-phosphate <=> N-Acetylmuramic acid 6-phosphate + H2O (R08555)

Substrates:
- (R)-lactate; N-acetyl-D-glucosamine 6-phosphate

Products:
- N-acetylmuramate 6-phosphate; H2O

Pathways:
- Amino sugar and nucleotide sugar metabolism (map00520)
- Metabolic pathways (map01100)

Comment:
- This enzyme, along with EC 2.7.1.170, anhydro-N-acetylmuramic acid kinase, is required for the utilization of anhydro-N-acetylmuramic acid in proteobacteria. The substrate is either imported from the medium or derived from the bacterium's own cell wall murein during cell wall recycling.

Orthologs:
- N-acetylmuramic acid 6-phosphate etherase (murQ, K07106): E. coli murQ

History:
- EC 4.2.1.126 created 2011

References:
- Jaeger T et al. Scission of the lactyl ether bond of N-acetylmuramic acid by Escherichia coli "etherase". J Biol Chem 280:30100-6 (2005) PMID:15983044
- Uehara T et al. Recycling of the anhydro-N-acetylmuramic acid derived from cell wall murein involves a two-step conversion to N-acetylglucosamine-phosphate. J Bacteriol 187:3643-9 (2005) PMID:15901686
- Uehara T et al. MurQ Etherase is required by Escherichia coli in order to metabolize anhydro-N-acetylmuramic acid obtained either from the environment or from its own cell wall. J Bacteriol 188:1660-2 (2006) PMID:16452451
- Hadi T et al. Mechanistic studies on N-acetylmuramic acid 6-phosphate hydrolase (MurQ): an etherase involved in peptidoglycan recycling. Biochemistry 47:11547-58 (2008) PMID:18837509
- Jaeger T and Mayer C. N-acetylmuramic acid 6-phosphate lyases (MurNAc etherases): role in cell wall metabolism, distribution, structure, and mechanism. Cell Mol Life Sci 65:928-39 (2008) PMID:18049859
